Pathway figure: Modular microfluidic bioreactor to investigate plant cell–cell interactions
Paper: A modular microfluidic bioreactor to investigate plant cell–cell interactions. T. Finkbeiner, et al. Protoplasma. 2022;259(1):173-186. PMC8752559, F7

Caption: Demonstration of metabolic synergy in two cell strains of Catharanthus roseus differing in their metabolic potencies. a Representative HPLC–DAD-ESI–MS/MS spectra for intracellular alkaloids from MeJA-elicitated cell strains C1 and C4, growing exclusively or in combination. The depicted extracted ion chromatograms are specific to different alkaloids; m/z 337 (catharanthine (CAT) and tabersonine (TAB)) and m/z 457 (vindoline (VDL)). b Simplified of the terpene-indole alkaloid pathway in C. roseus, and the differential partitioning of the branches in the two cell strains. R(C4) indicates a hypothetical regulatory factor from C4 cells that is able to advance the conversion of tabersonine into vindoline in C1 cells
